# Death Receptor Signaling
Organism: Homo sapiens
SIGNOR pathway: SIGNOR-DR

The Death receptor (DR) signaling promotes apoptosis but, depending on the cellular context, it can also promote either prosurviaval and proinflammatory signaling pathways. There are six Tumor necrosis factor receptor (TNFR) family DR identified in human to date: Fas/CD-95, TNFR1, DR3, DR4, DR5, and DR6. These DR are activated by their respective ligands that also form a family of related molecules. The DRs initiate signaling by recruiting one of two platform adaptor molecules: FADD, that generally mediates apoptosis and/or TRADD, that engages both apoptotic and non-apoptotic signaling pathways. These adaptors in turn recruit distinct signaling complexes that mediates the downstream signaling events. This representation is focused on the signaling pathways downstream of DRs that directly promotes apoptosis, and describes pathways initiated by TNFR1 as the prototype of TRADD-mediated DR signaling (TNFR1, DR3, DR6) and Fas-activated pathways as the prototype of FADD-mediated DR signaling (FAS/CD-95, DR4, DR5).

Causal relations, from stimulus to outcome:
- TNF (Tumor necrosis factor) [extracellular] up-regulates the activity of TNFRSF1A [receptor] by binding.
  Evidence (PMID 11502070; Homo sapiens): Binding of tnf to the extracellular domain of tnfrsf1a leads to homotrimerization.
  Evidence (PMID 10634209; Homo sapiens): TNF-induced apoptosis is mediated primarily through the activation of type I receptors
  Evidence (PMID 23070005; Homo sapiens): For TNFR1, the cytokine TNFα binds to the receptor and triggers its trimerization, which leads to the assembly of the receptor complex and initiation of signaling.
- FASLG (Tumor necrosis factor ligand superfamily member 6) [extracellular] up-regulates the activity of FAS [receptor] by binding.
  Evidence (PMID 9228058; Homo sapiens, HEK-293 cell, kidney): The death-inducing receptor fas is activated when cross-linked by the type ii membrane protein faslg (fasl)
  Evidence (PMID 14965271; Homo sapiens): Fas (CD95) is activated by its natural ligand FasL
- TNFRSF1A (Tumor necrosis factor receptor superfamily member 1A) [receptor] up-regulates the activity of TRADD by binding.
  Evidence (PMID 7758105; Homo sapiens, HEK-293 cell): We have identified a novel 34 kda protein, designated tradd, that specifically interacts with an intracellular domain of tnfr1 tradd interacts with the death domain of tnfrsf1a to initiate distinct signaling cascades for two of the most important biological activities of tnf, nf-kb activation and programmed cell death tradd, a novel protein that specifically interacts with the death domain of tnfr1 and activates signaling pathways for both of these activities when overexpressed.
  Evidence (PMID 11502070; Homo sapiens): The death domain of tnfrsf1a provides a novel molecular interface that interacts specifically with the death domain of tradd.
- FAS (Tumor necrosis factor receptor superfamily member 6) [receptor] up-regulates the activity of FADD by binding.
  Evidence (PMID 21959933; Homo sapiens): Aggregation-induced conformational changes in fas lead to the formation of the death-inducing signalling complex (disc) which involves recruitment of the adaptor protein fadd/mort1 through a homotypic interaction of death domains, present in both the intracellular region of fas and the c-terminus of fadd.
- FADD (FAS-associated death domain protein) up-regulates the activity of CASP8 by binding.
  Evidence (PMID 11717445; Homo sapiens): Fadd recruits caspase-8 through homotypic interactions of death-effector domains (deds), leading to caspase-8 activation and apoptosis. In turn, fadd recruits the zymogen form of the apoptosis-initiating protease caspase-8, through homophilic interaction of death effector domains.
- FADD up-regulates the activity of RIPK1 by binding.
  Evidence (PMID 21525013; Homo sapiens): Rip1 is required for the formation of a rip1/fadd/caspase-8 complex that drives caspase-8 activation, cleavage of bid into tbid, mitochondrial outer membrane permeabilization, full activation of caspase-3 and caspase-dependent apoptosis. Tweak induces assembly of a death-signaling complex containing rip1, fadd, and caspase-8
  Evidence (PMID 22890322; Homo sapiens): Rip1 is required for the formation of a rip1/fadd/caspase-8 complex that drives caspase-8 activation, cleavage of bid into tbid, mitochondrial outer membrane permeabilization, full activation of caspase-3 and caspase-dependent apoptosis. Tweak induces assembly of a death-signaling complex containing rip1, fadd, and caspase-8
- TRADD (Tumor necrosis factor receptor type 1-associated DEATH domain protein) up-regulates the activity of FADD by binding.
  Evidence (PMID 18545270; Homo sapiens): Tradd recruits fadd
  Evidence (PMID 8565075; Homo sapiens, HEK-293 cell): The strong interaction between tradd and fadd occurs via their death domains.
- TRADD up-regulates the activity of RIPK1 by binding.
  Evidence (PMID 8612133; Homo sapiens): We show that tradd interacts strongly with rip;rip is a serinethreonine kinase that is recruited by tradd to tnfr1 in a tnf-dependent process.
- RIPK1 (Receptor-interacting serine/threonine-protein kinase 1) up-regulates the activity of CASP8 by binding.
  Evidence (PMID 21525013; Homo sapiens): Degradation of ciaps triggers the release of receptor interacting protein kinase (ripk1) from tnf receptor i (tnfr1) to form a caspase-8 activating complex
  Evidence (PMID 12887920; Homo sapiens): Tradd and rip1 associate with fadd and caspase-8, forming a cytoplasmic complex
- CASP8 (Caspase-8) up-regulates the activity of CASP9 (indirect).
  Evidence (PMID 10988287; in vitro): One indirect means through which caspase-8 might regulate caspase-9 activation is through a bcl-2-regulated pathway.
- CASP8 up-regulates the activity of BID by cleavage at Asp60 (GYDELQTdGNRSSHS).
  Evidence (PMID 9727492; Homo sapiens, MCF-7 cell): Caspase-8 cleaves bid at aspartic acid residue 60 (asp60) cleavage of bid by casp8 releases its potent proapoptotic activity
- CASP8 up-regulates the activity of CASP3 by cleavage.
  Evidence (PMID 16964285; Homo sapiens, HEK-293 cell): Casp8 induces apoptosis by directly activating casp3.
- CASP3 (Caspase-3) up-regulates the activity of CASP9 by cleavage at Asp330 (LRTFDQLdAISSLPT).
  Evidence (PMID 15657060; Homo sapiens, U-937 cell): In turn, casp3 directs feedback cleavage of casp9 at asp-330 to generate p37 and p10 subunits.
  Evidence (PMID 14585074; Homo sapiens): Active caspase-3 itself is able to process its upstream , caspase-8 and caspase-9, establishing a self-amplifying loop of caspase activation
- CASP3 down-regulates the activity of PARP1 [nuclear factor] by cleavage.
  Evidence (PMID 11907276; Mus musculus, L-929 cell): Caspase-3 cleaves parp-1. During cd95-mediated apoptosis proteolytic inactivation of parp-1 by caspases prevents atp depletion and thereby ensures the execution of the apoptotic process
- CASP9 (Caspase-9) up-regulates the activity of CASP3 by cleavage.
  Evidence (PMID 15657060; Homo sapiens): Following autoprocessing in the apoptosome, caspase-9 cleaves and activates caspase-3.
  Evidence (PMID 9390557; Homo sapiens, HeLa cell): Activated caspase-9 in turn cleaves and activates caspase-3. Mutation of the active site of caspase-9 attenuated the activation of caspase-3 and cellular apoptotic response in vivo, indicating that caspase-9 is the most upstream member of the apoptotic protease cascade.
- BID (BH3-interacting domain death agonist) up-regulates BAX by binding.
  Evidence (PMID 10629050; Homo sapiens): Bid, a bh3-domain-only protein which interacts with bax, was able to trigger a conformational change in bax.
- BAX (Apoptosis regulator BAX) up-regulates DIABLO by relocalization.
  Evidence (PMID 14585074; Homo sapiens; Translocation from Mitochondria to Cytosol): Bax and/or bak-mediated release of pro-apoptotic mediators including smac/diablo and omi
- BAX down-regulates the activity of BCL2 by binding.
  Evidence (PMID 8358790): Bax shows extensive amino acid homology with Bcl-2 and forms homodimers and heterodimers with Bcl-2 in vivo. When Bax predominates, programed cell death is accelerated, and the death repressor activity of Bcl-2 is countered.
- BAX up-regulates CYCS by relocalization.
  Evidence (PMID 10629050; Homo sapiens; Translocation from Mitochondria to Cytosol): The integration of bax oligomers in the outer mitochondrial membrane is followed by cytochrome crelease
- PARP1 (Poly [ADP-ribose] polymerase 1) [nuclear factor] down-regulates Apoptosis (phenotype) (indirect).
  Evidence (PMID 11907276; Mus musculus): Caspase-3 cleaves parp-1. During cd95-mediated apoptosis proteolytic inactivation of parp-1 by caspases prevents atp depletion and thereby ensures the execution of the apoptotic process
- BCL2 (Apoptosis regulator Bcl-2) down-regulates the activity of BAX by binding.
  Evidence (PMID 8183370; Homo sapiens, B-lymphocyte, lymphoma cell): Bcl-2 has the unique oncogenic role of extending cell survival by inhibiting a variety of apoptotic deaths. Bcl-2 exerts its action through heterodimerization with bax.
- BCL2 down-regulates Apoptosis (phenotype) (indirect).
  Evidence (PMID 1286168; Homo sapiens): Bcl-2 functions to inhibit apoptosis in a variety of in vitro and in vivo experiments, suggesting interference with a central mechanism of apoptosis
- CYCS (Cytochrome c) up-regulates the activity of APAF1 by binding.
  Evidence (PMID 9267021; Homo sapiens; Cytochrome C released from mitochondria): Once released from mitochondria, cytochrome c binds to Apaf-1, which may trigger the activation of caspase-3 in the presence of dATP.
  Evidence (PMID 16977332; Homo sapiens): Apaf-1 exists in an inactive conformation in cells and is activated through binding to cytochrome c and dATP.
  Evidence (PMID 15829969; Homo sapiens): During apoptosis, Apaf-1 binds to cytochrome c and in the presence of ATP/dATP forms an apoptosome, leading to the recruitment and activation of the initiator caspase, caspase-9.
  Evidence (PMID 15907471; Homo sapiens): Cytochrome c (Cyt c) is then released from the intermembrane space of the mitochondrion into the cytosol, where it binds to apoptotic protease-activating factor 1 (Apaf-1) in the presence of ATP/dATP to form the apoptosome.
- DIABLO (Diablo IAP-binding mitochondrial protein) down-regulates the activity of XIAP by binding.
  Evidence (PMID 11583623; Homo sapiens, HEK-293 cell, HeLa cell; Smac/DIABLO released from mitochondria): Smac/diablo, an inhibitor of xiap, is released from mitochondria upon receiving apoptotic stimuli and binds to the bir2 and bir3 domains of xiap, thereby inhibiting its caspase-inhibitory activity
  Evidence (PMID 10929711; Homo sapiens, HeLa cell): Smac promotes caspase-9 activation by binding to inhibitor of apoptosis proteins, iaps, and removing their inhibitory activity.
- DIABLO down-regulates the quantity of XIAP by binding.
  Evidence (PMID 14523016; Homo sapiens, HEK-293 cell, HeLa cell): Smac3, a novel Smac/DIABLO splicing variant, accelerates XIAP auto-ubiquitination and destruction
- APAF1 (Apoptotic protease-activating factor 1) up-regulates CASP9 by binding.
  Evidence (PMID 9390557; Homo sapiens): During apoptosis, apaf-1 binds to cytochrome c and in the presence of atp/datp forms an apoptosome, leading to the recruitment and activation of the initiator caspase, caspase-9 .in particular, caspase-9 is recruited and activated by apaf-1 .casp9 and apaf-1 bind to each other via their respective nh2-terminal ced-3 homologous domains in the presence of cycs and datp, an event that leads to casp9 activation.
- APAF1 up-regulates the activity of CASP9 by binding.
  Evidence (PMID 15829969; Homo sapiens): During apoptosis, Apaf-1 binds to cytochrome c and in the presence of ATP/dATP forms an apoptosome, leading to the recruitment and activation of the initiator caspase, caspase-9 .
  Evidence (PMID 9390557; Homo sapiens, HeLa cell): Caspase-9 and Apaf-1 bind to each other via their respective NH2-terminal CED-3 homologous domains in the presence of cytochrome c and dATP, an event that leads to caspase-9 activation.
- XIAP (E3 ubiquitin-protein ligase XIAP) destabilizes CASP9 by binding.
  Evidence (PMID 12620238; in vitro): This paper reports the crystal structure of caspase-9 in an inhibitory complex with the third baculoviral iap repeat (bir3) of xiap at 2.4 a resolution. X-linked inhibitor-of-apoptosis protein (xiap) interacts with caspase-9 and inhibits its activity.
  Evidence (PMID 11242052; Homo sapiens): A conserved XIAP-interaction motif in caspase-9 and Smac/DIABLO regulates caspase activity and apoptosis
  Evidence (PMID 9545235; Homo sapiens, HEK-293 cell): IAPs block apoptotic events induced by caspase-8 and cytochrome c by direct inhibition of distinct caspasesThese findings demonstrate that IAPs can suppress different apoptotic pathways by inhibiting distinct caspases and identify pro-caspase-9 as a new target for IAP-mediated inhibition of apoptosis
- XIAP destabilizes CASP3 by ubiquitination.
  Evidence (PMID 11447297; Homo sapiens): Xiap promotes the degradation of active-form caspase-3, but not procaspase-3, in living cells. Both the association of XIAP with caspase-3 and the RING finger domain of XIAP were essential for ubiquitination. XIAP promotes the degradation of caspase-3, which enhances its anti-apoptotic effect.
- XIAP down-regulates the activity of CASP3 by binding.
  Evidence (PMID 10548111; Homo sapiens): The linker region located adjacent to the bir2 domain also participates in the binding of xiap to the effector caspases (-3 and -7).
  Evidence (PMID 11583623; Homo sapiens): Xiap is an endogenous inhibitor of caspase-3
- XIAP destabilizes DIABLO by ubiquitination.
  Evidence (PMID 15749826; in vitro): Xiap functions as ubiquitin ligase toward smac to inhibit apoptosis.

Genes: APAF1, BAX, BCL2, BID, CASP3, CASP8, CASP9, CYCS, DIABLO, FADD, FAS, FASLG, PARP1, RIPK1, TNF, TNFRSF1A, TRADD, XIAP